Estradiol (part 22 of 36)
Homo sapiens, Comparative Toxicogenomics Database, MeSH D004958

- 4-(6-bromo-1,3-benzodioxol-5-yl)-3a,4,5,9b-3H-cyclopenta(c)quinoline inhibits the reaction [[Estradiol co-treated with TNF protein] results in increased expression of MCP1 protein] (PMID 36142876)
- [Estradiol co-treated with TNF protein] results in increased expression of MCP1 mRNA (PMID 36142876)
- [Estradiol co-treated with TNF protein] results in increased expression of MCP1 protein (PMID 36142876)
- [Estradiol co-treated with TGFB1 protein] results in decreased expression of MCRIP2 mRNA (PMID 30165855)
- [Estradiol co-treated with TGFB1 protein] results in increased expression of MDFI mRNA (PMID 30165855)
- [Estradiol co-treated with TGFB1 protein] results in increased expression of MDGA1 mRNA (PMID 30165855)
- [Estradiol co-treated with Parathion] results in increased expression of MDM2 mRNA (PMID 17622325)
- [Estradiol co-treated with TGFB1 protein] results in decreased expression of MDM2 mRNA (PMID 30165855)
- [Estradiol co-treated with Tetrachlorodibenzodioxin] results in increased expression of ME1 mRNA (PMID 19619570)
- [Estradiol co-treated with Tetrachlorodibenzodioxin] results in decreased expression of ME3 mRNA (PMID 19619570)
- [Estradiol co-treated with sodium arsenite] results in decreased expression of MECP2 mRNA (PMID 22952798)
- Estradiol promotes the reaction [NR1I2 protein binds to MED1 protein] (PMID 15650019)
- Fulvestrant inhibits the reaction [Estradiol results in increased expression of MED1 mRNA] (PMID 31646340)
- [Estradiol co-treated with TGFB1 protein] results in increased expression of MEDAG mRNA (PMID 30165855)
- [Estradiol co-treated with TGFB1 protein] results in increased expression of MEFV mRNA (PMID 30165855)
- [Estradiol co-treated with Progesterone] results in increased expression of MEGF10 mRNA (PMID 20660070)
- [Estradiol co-treated with TGFB1 protein] results in increased expression of MEGF6 mRNA (PMID 30165855)
- [Estradiol co-treated with TGFB1 protein] results in increased expression of MEIS3 mRNA (PMID 30165855)
- [Estradiol co-treated with TGFB1 protein] results in increased expression of MELTF mRNA (PMID 30165855)
- [Estradiol co-treated with TGFB1 protein] results in decreased expression of MERTK mRNA (PMID 30165855)
- Tamoxifen inhibits the reaction [Estradiol results in increased expression of MERTK mRNA] (PMID 24758408)
- [Estradiol co-treated with TGFB1 protein] results in decreased expression of MESP1 mRNA (PMID 30165855)
- [Estradiol co-treated with Progesterone] results in decreased expression of MEX3A mRNA (PMID 20660070)
- [Estradiol co-treated with TGFB1 protein] results in increased expression of MEX3B mRNA (PMID 30165855)
- [Estradiol co-treated with TGFB1 protein] results in increased expression of MFAP2 mRNA (PMID 30165855)
- [Progesterone co-treated with Estradiol] results in decreased expression of MFAP2 mRNA (PMID 17404688)
- [Estradiol co-treated with Tetrachlorodibenzodioxin] results in increased expression of MFAP3L mRNA (PMID 19619570)
- [Estradiol co-treated with TGFB1 protein] results in increased expression of MFAP3L mRNA (PMID 30165855)
- [Estradiol co-treated with TGFB1 protein] results in increased expression of MFAP5 mRNA (PMID 30165855)
- [Progesterone co-treated with Estradiol] results in decreased expression of MFAP5 mRNA (PMID 17404688)
- [Estradiol co-treated with TGFB1 protein] results in increased expression of MFSD12 mRNA (PMID 30165855)
- [Estradiol co-treated with TGFB1 protein] results in decreased expression of MFSD6 mRNA (PMID 30165855)
- [Estradiol co-treated with Norethindrone Acetate] results in increased expression of MGAM mRNA (PMID 22217510)
- [Estradiol co-treated with TGFB1 protein] results in decreased expression of MGARP mRNA (PMID 30165855)
- [Estradiol co-treated with TGFB1 protein] results in decreased expression of MGAT4A mRNA (PMID 30165855)
- [Estradiol co-treated with Bucladesine co-treated with Medroxyprogesterone Acetate] results in increased expression of MGAT4B mRNA (PMID 20823114)
- [Estradiol co-treated with TGFB1 protein] results in increased expression of MGAT5B mRNA (PMID 30165855)
- [Estradiol co-treated with TGFB1 protein] results in increased expression of MGLL mRNA (PMID 30165855)
- [Estradiol co-treated with Tetrachlorodibenzodioxin] results in decreased expression of MGP mRNA (PMID 19619570)
- Raloxifene Hydrochloride inhibits the reaction [Estradiol results in increased expression of MGP mRNA] (PMID 21185374)
- [Estradiol co-treated with Progesterone] results in increased expression of MGST1 mRNA (PMID 20660070)
- [Estradiol co-treated with TGFB1 protein] results in decreased expression of MGST1 mRNA (PMID 30165855)
- [Parathion co-treated with Estradiol] results in increased expression of MGST1 mRNA (PMID 17982697)
- [Estradiol co-treated with TGFB1 protein] results in increased expression of MICAL1 mRNA (PMID 30165855)
- [Estradiol co-treated with TGFB1 protein] results in increased expression of MICAL2 mRNA (PMID 30165855)
- Raloxifene Hydrochloride promotes the reaction [Estradiol results in increased expression of MID1 mRNA] (PMID 21185374)
- [Estradiol co-treated with TGFB1 protein] results in decreased expression of MIF4GD mRNA (PMID 30165855)
- [Estradiol co-treated with TGFB1 protein] results in decreased expression of MINDY1 mRNA (PMID 30165855)
- [Estradiol co-treated with Progesterone] results in decreased expression of MIR100 mRNA (PMID 30328349)
- Estradiol inhibits the reaction [amyloid beta-protein (1-42) results in decreased expression of MIR106B mRNA] (PMID 34318539)
- [Estradiol co-treated with Progesterone] results in decreased expression of MIR10A mRNA (PMID 30328349)
- [Estradiol co-treated with Progesterone] results in decreased expression of MIR1260B mRNA (PMID 30328349)
- [Progesterone co-treated with Estradiol] results in decreased expression of MIR1296 mRNA (PMID 22950660)
- [Progesterone co-treated with Estradiol] results in decreased expression of MIR134 mRNA (PMID 22950660)
- [Progesterone co-treated with Estradiol] results in decreased expression of MIR135B mRNA (PMID 22950660)
- 1,3-bis(4-hydroxyphenyl)-4-methyl-5-(4-(2-piperidinylethoxy)phenol)-1H-pyrazole inhibits the reaction [Estradiol results in increased expression of MIR141 mRNA] (PMID 33419253)
- [Progesterone co-treated with Estradiol] results in increased expression of MIR144 mRNA (PMID 22950660)
- [Estradiol co-treated with Progesterone] results in decreased expression of MIR145 mRNA (PMID 30328349)
- [Estradiol co-treated with Progesterone] results in decreased expression of MIR148A mRNA (PMID 30328349)
- [Progesterone co-treated with Estradiol] results in increased expression of MIR155 mRNA (PMID 22950660)
- [Estradiol co-treated with Progesterone] results in decreased expression of MIR181D mRNA (PMID 30328349)
- [Progesterone co-treated with Estradiol] results in decreased expression of MIR196B mRNA (PMID 22950660)
- [Progesterone co-treated with Estradiol] results in increased expression of MIR198 mRNA (PMID 22950660)
- Estradiol results in increased expression of and results in decreased secretion of MIR200A mRNA (PMID 33419253)
- 1,3-bis(4-hydroxyphenyl)-4-methyl-5-(4-(2-piperidinylethoxy)phenol)-1H-pyrazole affects the reaction [Estradiol affects the expression of MIR200B mRNA] (PMID 33419253)
- Estradiol affects the expression of and results in increased secretion of MIR200B mRNA (PMID 33419253)
- 1,3-bis(4-hydroxyphenyl)-4-methyl-5-(4-(2-piperidinylethoxy)phenol)-1H-pyrazole affects the reaction [Estradiol affects the expression of MIR200C mRNA] (PMID 33419253)
- Estradiol affects the expression of and results in increased secretion of MIR200C mRNA (PMID 33419253)
- 1,3-bis(4-hydroxyphenyl)-4-methyl-5-(4-(2-piperidinylethoxy)phenol)-1H-pyrazole inhibits the reaction [Estradiol results in increased expression of MIR203A mRNA] (PMID 33419253)
- Estradiol results in increased expression of and affects the secretion of MIR203A mRNA (PMID 33419253)
- afimoxifene inhibits the reaction [Estradiol results in decreased expression of MIR21 mRNA] (PMID 19264808)
- Cycloheximide inhibits the reaction [Estradiol results in decreased expression of MIR21 mRNA] (PMID 19264808)
- Dactinomycin inhibits the reaction [Estradiol results in decreased expression of MIR21 mRNA] (PMID 19264808)
- Fulvestrant inhibits the reaction [Estradiol results in decreased expression of MIR21 mRNA] (PMID 19264808)
- MIR21 mRNA mutant form promotes the reaction [Estradiol results in increased expression of PDCD4 protein] (PMID 23052036)
- [Progesterone co-treated with Estradiol] results in increased expression of MIR26B mRNA (PMID 22950660)
- [Estradiol co-treated with Progesterone] results in decreased expression of MIR27A mRNA (PMID 30328349)
- [Estradiol co-treated with Progesterone] results in decreased expression of MIR29C mRNA (PMID 30328349)
- MIR301A mRNA results in decreased susceptibility to Estradiol (PMID 29763890)
- [Progesterone co-treated with Estradiol] results in increased expression of MIR302A mRNA (PMID 22950660)
- [Progesterone co-treated with Estradiol] results in increased expression of MIR302B mRNA (PMID 22950660)
- [Estradiol co-treated with Progesterone] results in increased expression of MIR3178 mRNA (PMID 30328349)
- [Estradiol co-treated with Progesterone] results in decreased expression of MIR335 mRNA (PMID 30328349)
- [Progesterone co-treated with Estradiol] results in increased expression of MIR346 mRNA (PMID 22950660)
- Estradiol inhibits the reaction [TP53 protein binds to MIR34B promoter] (PMID 22113133)
- [Progesterone co-treated with Estradiol] results in decreased expression of MIR34B mRNA (PMID 22950660)
- Tamoxifen inhibits the reaction [Estradiol results in decreased expression of MIR34B mRNA] (PMID 22113133)
- [Estradiol co-treated with Progesterone] results in decreased expression of MIR365A mRNA (PMID 30328349)
- [Progesterone co-treated with Estradiol] results in decreased expression of MIR411 mRNA (PMID 22950660)
- [Estradiol co-treated with Progesterone] results in increased expression of MIR423 mRNA (PMID 30328349)
- [Estradiol co-treated with Progesterone] results in decreased expression of MIR424 mRNA (PMID 30328349)
- [1,3-bis(4-hydroxyphenyl)-4-methyl-5-(4-(2-piperidinylethoxy)phenol)-1H-pyrazole co-treated with Estradiol] results in decreased expression of MIR429 mRNA (PMID 33419253)
- [Estradiol co-treated with Progesterone] results in decreased expression of MIR4324 mRNA (PMID 30328349)
- [Estradiol co-treated with Progesterone] results in increased expression of MIR4488 mRNA (PMID 30328349)
- [Estradiol co-treated with Progesterone] results in increased expression of MIR4497 mRNA (PMID 30328349)
- [Progesterone co-treated with Estradiol] results in decreased expression of MIR449A mRNA (PMID 22950660)
- [Estradiol co-treated with Progesterone] results in increased expression of MIR4508 mRNA (PMID 30328349)
- [Progesterone co-treated with Estradiol] results in decreased expression of MIR455 mRNA (PMID 22950660)
- [Estradiol co-treated with Progesterone] results in increased expression of MIR4787 mRNA (PMID 30328349)
- MIR486-1 gene SNP affects the susceptibility to Estradiol (PMID 25622337)
- [Progesterone co-treated with Estradiol] results in decreased expression of MIR502 mRNA (PMID 22950660)
- [Progesterone co-treated with Estradiol] results in increased expression of MIR503 mRNA (PMID 22950660)
- [Progesterone co-treated with Estradiol] results in decreased expression of MIR542 mRNA (PMID 22950660)
- [Progesterone co-treated with Estradiol] results in increased expression of MIR563 mRNA (PMID 22950660)
- [Progesterone co-treated with Estradiol] results in decreased expression of MIR618 mRNA (PMID 22950660)
- [Progesterone co-treated with Estradiol] results in decreased expression of MIR675 mRNA (PMID 22950660)
- [Estradiol co-treated with Progesterone] results in decreased expression of MIR6769A mRNA (PMID 30328349)
- [Estradiol co-treated with Progesterone] results in decreased expression of MIR765 mRNA (PMID 30328349)
- [Progesterone co-treated with Estradiol] results in increased expression of MIR876 mRNA (PMID 22950660)
- Ascorbic Acid inhibits the reaction [Estradiol results in increased expression of MIR93 mRNA] (PMID 23492819)
- [Progesterone co-treated with Estradiol] results in decreased expression of MIR95 mRNA (PMID 22950660)
- [Estradiol co-treated with Progesterone] results in decreased expression of MIR99A mRNA (PMID 30328349)
- [Progesterone co-treated with Estradiol] results in decreased expression of MIR99A mRNA (PMID 22950660)
- [Estradiol co-treated with TGFB1 protein] results in increased expression of MISP mRNA (PMID 30165855)
- [Estradiol co-treated with TGFB1 protein] results in decreased expression of MISP3 mRNA (PMID 30165855)
- [Estradiol co-treated with Tetrachlorodibenzodioxin] results in decreased expression of MITF mRNA (PMID 19619570)
- [Arsenic co-treated with Estradiol] results in increased expression of MKI67 mRNA (PMID 33047385)
- Fulvestrant inhibits the reaction [Estradiol results in increased expression of MKI67 mRNA] (PMID 27260121)
- [Estradiol co-treated with Norethindrone Acetate] results in increased expression of MKNK1 mRNA (PMID 22217510)
- [Estradiol co-treated with TGFB1 protein] results in decreased expression of MKNK2 mRNA (PMID 30165855)
- [Estradiol co-treated with TGFB1 protein] results in decreased expression of MKRN2OS mRNA (PMID 30165855)
- [Estradiol co-treated with TGFB1 protein] results in decreased expression of MKX mRNA (PMID 30165855)
- Decitabine affects the reaction [Estradiol results in decreased expression of MLH1 mRNA] (PMID 22082530)
- [Estradiol co-treated with sodium arsenite] results in decreased expression of MLH1 mRNA (PMID 23804311)
- [Estradiol results in increased expression of MLH1 mRNA] which results in increased susceptibility to Cisplatin (PMID 28323900)
- [Estradiol results in increased expression of MLH1 mRNA] which results in increased susceptibility to Doxorubicin (PMID 28323900)
- [sodium arsenite co-treated with Estradiol] results in decreased expression of MLH1 protein (PMID 23804311)
- [sodium arsenite co-treated with Estradiol] results in increased methylation of MLH1 promoter (PMID 23804311)
- [Estradiol co-treated with Tetrachlorodibenzodioxin] results in increased expression of MLLT11 mRNA (PMID 19619570)
- [Estradiol co-treated with TGFB1 protein] results in increased expression of MLPH mRNA (PMID 30165855)
- [Estradiol co-treated with TGFB1 protein] results in increased expression of MLXIP mRNA (PMID 30165855)
- [Estradiol co-treated with TGFB1 protein] results in decreased expression of MLXIPL mRNA (PMID 30165855)
- [Estradiol co-treated with Tetrachlorodibenzodioxin] results in increased expression of MME mRNA (PMID 19619570)
- [Estradiol co-treated with Progesterone] results in decreased expression of MMP1 mRNA (PMID 20660070)
- ORAI1 protein promotes the reaction [Estradiol results in increased expression of MMP1 mRNA] (PMID 32844545)
- [Progesterone co-treated with Estradiol] results in decreased expression of MMP1 mRNA (PMID 17404688)
- [Estradiol co-treated with Progesterone] results in decreased expression of MMP10 mRNA (PMID 20660070)
- [Progesterone co-treated with Estradiol] results in increased expression of MMP10 mRNA (PMID 20226447)
- [Estradiol co-treated with Progesterone] results in decreased expression of MMP11 mRNA (PMID 20660070)
- [Progesterone co-treated with Estradiol] results in decreased expression of MMP11 mRNA (PMID 17404688)
- [Progesterone co-treated with Estradiol] results in increased expression of MMP11 mRNA (PMID 20226447)
- Progesterone inhibits the reaction [Estradiol results in increased expression of MMP11 mRNA] (PMID 21795739)
- [Estradiol co-treated with TGFB1 protein] results in increased expression of MMP13 mRNA (PMID 30165855)
- [Estradiol co-treated with Progesterone] results in increased expression of MMP14 protein (PMID 18829229)
- [Estradiol co-treated with TGFB1 protein] results in increased expression of MMP14 mRNA (PMID 30165855)
- Estradiol inhibits the reaction [Progesterone results in increased expression of MMP14 mRNA] (PMID 18692832)
- [Progesterone co-treated with Estradiol] results in decreased expression of MMP14 mRNA (PMID 17404688)
- [Progesterone co-treated with Estradiol] results in decreased expression of MMP16 mRNA (PMID 20226447)
- [Estradiol co-treated with TGFB1 protein] results in increased expression of MMP19 mRNA (PMID 30165855)
- 2-(4-morpholinyl)-8-phenyl-4H-1-benzopyran-4-one inhibits the reaction [Estradiol results in decreased expression of MMP2 mRNA] (PMID 19956873)
- 2-(4-morpholinyl)-8-phenyl-4H-1-benzopyran-4-one inhibits the reaction [Estradiol results in decreased expression of MMP2 protein] (PMID 19956873)
- 3,3'-diindolylmethane inhibits the reaction [Estradiol results in increased expression of MMP2 protein] (PMID 28844962)
- 4-(6-bromo-1,3-benzodioxol-5-yl)-3a,4,5,9b-3H-cyclopenta(c)quinoline inhibits the reaction [Estradiol results in increased activity of MMP2 protein] (PMID 31468104)
- [Estradiol co-treated with Bucladesine co-treated with Medroxyprogesterone Acetate] results in increased expression of MMP2 mRNA (PMID 20823114)
- [Estradiol co-treated with Progesterone] results in increased expression of and results in increased activity of MMP2 protein (PMID 18829229)
- [Estradiol co-treated with TGFB1 protein] results in increased expression of MMP2 mRNA (PMID 30165855)
- Estradiol promotes the reaction [TNF protein results in increased activity of MMP2 protein] (PMID 36142876)
- Estradiol results in increased expression of and results in increased activity of MMP2 protein (PMID 18829229, 31468104)
- Fulvestrant inhibits the reaction [Estradiol results in decreased expression of MMP2 mRNA] (PMID 19956873)
- Fulvestrant inhibits the reaction [Estradiol results in decreased expression of MMP2 protein] (PMID 19956873)
- Fulvestrant inhibits the reaction [Estradiol results in increased expression of MMP2 protein] (PMID 26407941, 28844962)
- Genistein inhibits the reaction [Estradiol results in increased expression of MMP2 protein] (PMID 26407941)
- [Estradiol co-treated with TGFB1 protein] results in increased expression of MMP25 mRNA (PMID 30165855)
- [Estradiol co-treated with Progesterone] results in decreased expression of MMP27 mRNA (PMID 20660070)
- [Progesterone co-treated with Estradiol] results in decreased expression of MMP27 mRNA (PMID 17404688)
- [Estradiol co-treated with TGFB1 protein] results in decreased expression of MMP28 mRNA (PMID 30165855)
- [Estradiol co-treated with Progesterone] results in decreased secretion of MMP3 protein (PMID 16009159)
- [Progesterone co-treated with Estradiol] results in decreased expression of MMP3 mRNA (PMID 17404688)
- [Estradiol co-treated with Progesterone] results in decreased expression of MMP7 mRNA (PMID 20660070)
- [Estradiol co-treated with Progesterone] results in decreased secretion of MMP7 protein (PMID 16009159)
- 2-(2-amino-3-methoxyphenyl)-4H-1-benzopyran-4-one inhibits the reaction [Estradiol results in increased expression of MMP9 protein] (PMID 24997338)
- 2-(4-morpholinyl)-8-phenyl-4H-1-benzopyran-4-one inhibits the reaction [Estradiol results in decreased expression of MMP9 mRNA] (PMID 19956873)
- 2-(4-morpholinyl)-8-phenyl-4H-1-benzopyran-4-one inhibits the reaction [Estradiol results in decreased expression of MMP9 protein] (PMID 19956873)
- 2-(4-morpholinyl)-8-phenyl-4H-1-benzopyran-4-one inhibits the reaction [Estradiol results in increased expression of MMP9 protein] (PMID 24997338)
- 3,3'-diindolylmethane inhibits the reaction [Estradiol results in increased expression of MMP9 protein] (PMID 28844962)
- 4-(6-bromo-1,3-benzodioxol-5-yl)-3a,4,5,9b-3H-cyclopenta(c)quinoline inhibits the reaction [[Estradiol co-treated with TNF protein] results in increased expression of MMP9 mRNA] (PMID 36142876)
- 4-(6-bromo-1,3-benzodioxol-5-yl)-3a,4,5,9b-3H-cyclopenta(c)quinoline inhibits the reaction [Estradiol results in increased activity of MMP9 protein] (PMID 31468104)
- [Estradiol co-treated with TGFB1 protein] results in increased expression of MMP9 mRNA (PMID 30165855)
- [Estradiol co-treated with TNF protein] results in increased expression of MMP9 mRNA (PMID 36142876)
- Estradiol results in increased expression of and results in increased activity of MMP9 protein (PMID 24997338)
- Fulvestrant inhibits the reaction [Estradiol results in decreased expression of MMP9 mRNA] (PMID 19956873, 31646340)
- Fulvestrant inhibits the reaction [Estradiol results in decreased expression of MMP9 protein] (PMID 19956873)
- Fulvestrant inhibits the reaction [Estradiol results in increased expression of MMP9 protein] (PMID 25690688, 28844962)
- [Progesterone co-treated with Estradiol] results in decreased expression of MMP9 mRNA (PMID 17404688)
- [Progesterone co-treated with Estradiol] results in increased expression of MMP9 mRNA (PMID 20226447)
- [Estradiol co-treated with TGFB1 protein] results in decreased expression of MMRN2 mRNA (PMID 30165855)
- [Estradiol co-treated with TGFB1 protein] results in increased expression of MN1 mRNA (PMID 30165855)
- [Estradiol co-treated with TGFB1 protein] results in increased expression of MOB3B mRNA (PMID 30165855)
- [Estradiol co-treated with TGFB1 protein] results in decreased expression of MOCOS mRNA (PMID 30165855)
- [Estradiol co-treated with TGFB1 protein] results in decreased expression of MORN3 mRNA (PMID 30165855)
- [Estradiol co-treated with Norethindrone Acetate] results in increased expression of MOSPD2 mRNA (PMID 22217510)
- [Estradiol co-treated with TGFB1 protein] results in increased expression of MOV10L1 mRNA (PMID 30165855)
- [Estradiol co-treated with Progesterone] results in decreased expression of MPP1 mRNA (PMID 20660070)
- [Estradiol co-treated with TGFB1 protein] results in decreased expression of MPP2 mRNA (PMID 30165855)
- [Estradiol co-treated with TGFB1 protein] results in decreased expression of MPP7 mRNA (PMID 30165855)
- [Estradiol co-treated with Tetrachlorodibenzodioxin] results in decreased expression of MPPED2 mRNA (PMID 19619570)
- [Estradiol co-treated with TGFB1 protein] results in decreased expression of MPZL2 mRNA (PMID 30165855)
- [Estradiol co-treated with TGFB1 protein] results in increased expression of MRAP2 mRNA (PMID 30165855)
- [Estradiol co-treated with Progesterone] results in increased expression of MRAS mRNA (PMID 20660070)
- [Estradiol co-treated with TGFB1 protein] results in increased expression of MRAS mRNA (PMID 30165855)
- [Estradiol co-treated with TGFB1 protein] results in increased expression of MRC2 mRNA (PMID 30165855)
- [Estradiol co-treated with TGFB1 protein] results in increased expression of MRGPRX3 mRNA (PMID 30165855)
- [Estradiol co-treated with TGFB1 protein] results in decreased expression of MROH6 mRNA (PMID 30165855)
- [Estradiol co-treated with Progesterone] results in decreased expression of MRPL27 mRNA (PMID 21453500)
- [Estradiol co-treated with Progesterone] results in decreased expression of MRPL49 mRNA (PMID 21453500)
- [Estradiol co-treated with Norethindrone Acetate] results in decreased expression of MS4A1 mRNA (PMID 22217510)
- [Estradiol co-treated with TGFB1 protein] results in increased expression of MSANTD3 mRNA (PMID 30165855)
- [Estradiol co-treated with TGFB1 protein] results in increased expression of MSC mRNA (PMID 30165855)
- [Estradiol results in increased expression of MSH2 mRNA] which results in increased susceptibility to Cisplatin (PMID 28323900)
- [Estradiol results in increased expression of MSH2 mRNA] which results in increased susceptibility to Doxorubicin (PMID 28323900)
- sodium arsenite promotes the reaction [Estradiol results in decreased expression of MSH4 mRNA] (PMID 23804311)
- [sodium arsenite co-treated with Estradiol] results in decreased expression of MSH6 mRNA (PMID 23804311)
- [Estradiol co-treated with TGFB1 protein] results in decreased expression of MSLN mRNA (PMID 30165855)
- [Estradiol co-treated with TGFB1 protein] results in increased expression of MSN mRNA (PMID 30165855)
- [Estradiol co-treated with TGFB1 protein] results in increased expression of MSRB3 mRNA (PMID 30165855)
- [Parathion co-treated with Estradiol] results in decreased expression of MT1A mRNA (PMID 17982697)
- [Parathion co-treated with Estradiol] results in decreased expression of MT1E mRNA (PMID 17982697)
- [Estradiol co-treated with Tetrachlorodibenzodioxin] results in decreased expression of MT1F mRNA (PMID 19619570)
- [Parathion co-treated with Estradiol] results in decreased expression of MT1G mRNA (PMID 17982697)
- [Estradiol co-treated with Tetrachlorodibenzodioxin] results in decreased expression of MT1H mRNA (PMID 19619570)
- [Parathion co-treated with Estradiol] results in decreased expression of MT1H mRNA (PMID 17982697)
- [Estradiol co-treated with Tetrachlorodibenzodioxin] results in decreased expression of MT1HL1 mRNA (PMID 19619570)
- [Parathion co-treated with Estradiol] results in decreased expression of MT1L mRNA (PMID 17982697)
- [Progesterone co-treated with Estradiol] results in increased expression of MT1M mRNA (PMID 17404688)
- [Estradiol co-treated with Tetrachlorodibenzodioxin] results in decreased expression of MT1X mRNA (PMID 19619570)
- [Estradiol co-treated with TGFB1 protein] results in increased expression of MT1X mRNA (PMID 30165855)
- [Parathion co-treated with Estradiol] results in decreased expression of MT1X mRNA (PMID 17982697)
- [Progesterone co-treated with Estradiol] results in increased expression of MT1X mRNA (PMID 17404688)
- [Estradiol co-treated with Tetrachlorodibenzodioxin] results in decreased expression of MT2A mRNA (PMID 19619570)
- [Estradiol co-treated with TGFB1 protein] results in increased expression of MT2A mRNA (PMID 30165855)
- [Parathion co-treated with Estradiol] results in decreased expression of MT2A mRNA (PMID 17982697)
- [Estradiol co-treated with TGFB1 protein] results in increased expression of MTCL3 mRNA (PMID 30165855)
- [Estradiol co-treated with Bucladesine co-treated with Medroxyprogesterone Acetate] results in decreased expression of MTHFD2 mRNA (PMID 20823114)
- [Estradiol co-treated with TGFB1 protein] results in decreased expression of MTHFD2L mRNA (PMID 30165855)
- 1-(4-(6-bromobenzo(1,3)dioxol-5-yl)-3a,4,5,9b-tetrahydro-3H-cyclopenta(c)quinolin-8-yl)ethanone promotes the reaction [Estradiol results in increased phosphorylation of MTOR protein] (PMID 28882636)
- [2-(4-morpholinyl)-8-phenyl-4H-1-benzopyran-4-one co-treated with Estradiol] results in decreased phosphorylation of MTOR protein (PMID 31614463)
- [4-(6-bromo-1,3-benzodioxol-5-yl)-3a,4,5,9b-3H-cyclopenta(c)quinoline co-treated with 1-(4-(6-bromobenzo(1,3)dioxol-5-yl)-3a,4,5,9b-tetrahydro-3H-cyclopenta(c)quinolin-8-yl)ethanone] inhibits the reaction [Estradiol results in increased phosphorylation of MTOR protein] (PMID 28882636)
- 4-(6-bromo-1,3-benzodioxol-5-yl)-3a,4,5,9b-3H-cyclopenta(c)quinoline inhibits the reaction [Estradiol results in increased phosphorylation of MTOR protein] (PMID 28882636)
- Acetylcysteine inhibits the reaction [Estradiol results in increased phosphorylation of MTOR protein] (PMID 23000059)
- [Estradiol co-treated with bisphenol A] results in increased expression of MTOR mRNA (PMID 29783106)
- Everolimus inhibits the reaction [Estradiol affects the activity of MTOR protein] (PMID 16033851)
- Fulvestrant inhibits the reaction [Estradiol results in increased phosphorylation of MTOR protein] (PMID 23000059)
- Letrozole inhibits the reaction [Estradiol affects the activity of MTOR protein] (PMID 16033851)
- [Estradiol co-treated with Bucladesine co-treated with Medroxyprogesterone Acetate] results in decreased expression of MTR mRNA (PMID 20823114)
- [Estradiol co-treated with TGFB1 protein] results in increased expression of MTSS1 mRNA (PMID 30165855)
- [Estradiol co-treated with TGFB1 protein] results in decreased expression of MTSS2 mRNA (PMID 30165855)
- [Estradiol co-treated with TGFB1 protein] results in decreased expression of MUC1 mRNA (PMID 30165855)
- [Estradiol co-treated with Bucladesine co-treated with Medroxyprogesterone Acetate] results in decreased expression of MUC12 mRNA (PMID 20823114)
- [Estradiol co-treated with TGFB1 protein] results in decreased expression of MUC15 mRNA (PMID 30165855)
- [Estradiol co-treated with TGFB1 protein] results in decreased expression of MUC16 mRNA (PMID 30165855)
- [Estradiol co-treated with TGFB1 protein] results in decreased expression of MUC20 mRNA (PMID 30165855)
- [Progesterone co-treated with Estradiol] results in decreased expression of MUC4 mRNA (PMID 17404688)
- [Estradiol co-treated with Tetrachlorodibenzodioxin] results in decreased expression of MUC5B mRNA (PMID 19619570)
- [Estradiol co-treated with TGFB1 protein] results in increased expression of MVB12B mRNA (PMID 30165855)
- [Estradiol co-treated with TGFB1 protein] results in decreased expression of MX1 mRNA (PMID 30165855)
- [Estradiol co-treated with Progesterone] results in decreased expression of MXRA5 mRNA (PMID 20660070)
- [Estradiol co-treated with Tetrachlorodibenzodioxin] results in decreased expression of MYB mRNA (PMID 19619570)
- [Estradiol co-treated with TGFB1 protein] results in decreased expression of MYB mRNA (PMID 30165855)
- Raloxifene Hydrochloride inhibits the reaction [Estradiol results in increased expression of MYB mRNA] (PMID 21185374)
- [Estradiol co-treated with Tetrachlorodibenzodioxin] results in decreased expression of MYBL1 mRNA (PMID 19619570)
